XMP biosynthesis via salvage pathway in Porphyromonas gingivalis (strain ATCC 33277 / DSM 20709 / CIP 103683 / JCM 12257 / NCTC 11834 / 2561)

Class: Purine metabolism

Sub-pathway: XMP from xanthine
Step 1 of 1: Xanthine phosphoribosyltransferase, gene xpt (PGN_0195), UniProt B2RH69, EC 2.4.2.22
  XMP + diphosphate = xanthine + 5-phospho-alpha-D-ribose 1-diphosphate [RHEA:10800]
  Location: Cytoplasm
  Evidence for the pathway: by sequence model
